hydrogen production III (MetaCyc pathway; reactions matched in BKMS-react)

- hydrogen dehydrogenase (NADP+) (EC 1.12.1.3); ferredoxin hydrogenase (EC 1.12.7.2);  (EC 1.12.99); hydrogenase (acceptor) (EC 1.12.99.6) [Escherichia coli K-12 hyaB, hybC, hyaA, hybO]: H2 + oxidized ferredoxin = reduced ferredoxin + 2 H+
   note: natural substrates, generic, protein
   ids: KEGG R00019; MetaCyc HYDROG-RXN; BRENDA BR40489
Gene names in square brackets are Swiss-Prot proteins with that EC number.